Spirodiclofen: biotransformation pathway (enviPath, EAWAG-SOIL)

During laboratory studies of aerobic incubation at 20°C in four soils (pH 5.8-7.2, %OC 0.22-2.62), Spirodiclofen degraded with DT50s of 1.1-13 days and DT90s of 3.8-44 days (1st order). An experiment in one of four soils showed that there was no effect of the dose on degradation rate. Major metabolites exceeding 10% AR were BAJ 2740-enol (max. 14.5-51.9% AR on day 2-9), BAJ 2740- ketohydroxy (max. 8.4-44.4% AR on day 3-30), BAJ 2740-dihydroxy (max. 1.0-16.4% AR on day 2- 120) and 2,4-dichlorobenzoic acid (max. 2.0-39.6% AR on day 3-120). The metabolite BAJ 2740- lactide never accounted for >3.0% AR. Up to nine unidentified fractions were detected, none individually accounting for >5.9% AR. DT50s for major metabolites at 20􀁱C were 1.9-9.8 days (BAJ 2740-enol), 0.6-26 days (BAJ 2740-ketohydroxy), 3.8-49 days (BAJ 2740-dihydroxy) and 3.5-11 days (2,4-dichlorobenzoic acid). Mineralisation of Spirodiclofen was significant (22.5-93.1% AR by day 120 for dihydrofuranone-label in 4 soils, 69.1% AR by day 119 for cyclohexyl-label in 1 soil). Non-extractable residues formed from the dihydrofuranone-label were low (maximum 8.0-14.4% AR on day 13-120 for dihydrofuranone-label in 4 soils). An experiment in one soil showed that slightly higher levels of non-extractable residues were formed from the cyclohexyl-label (maximum 19.6% on day 55) than from the dihydrofuranone-label (maximum 10.1% on day 120). Aerobic metabolism of Spirodiclofen in soil proceeds by ester-cleavage to give BAJ 2740-enol. BAJ 2740-enol is metabolised to BAJ 2740-ketohydroxy by oxidation of the dihydrofuranone ring. BAJ 2740-lactide and BAJ-2740-dihydroxy are formed from BAJ 2740-ketohydroxy by rearrangement and reduction, respectively. Hydrolytic or oxidative ring-opening leads to the formation of 2,4- dichlorobenzoic acid from the former 3 metabolites. The ultimate and major breakdown product is CO2 together with low levels of non-extractable residues.